methylmercuric chloride
Dicentrarchus labrax, Comparative Toxicogenomics Database, MeSH C004925

Methylmercuric chloride results in increased expression of mRNA:
- BAX, CASP3, CAT, MT (PMID 27041665)
- CAPN1, GSR, SOD1 (PMID 26976014)

Methylmercuric chloride affects the expression of mRNA:
- HSP70, SOD1 (PMID 27041665)
- ABCC1 (PMID 30041384)

Methylmercuric chloride results in decreased expression of mRNA:
- BCL2, CAT (PMID 27746373)

Effects on cell and tissue processes:
- methylmercuric chloride results in increased apoptotic process, in Brain, Cell Line, Transformed (PMID 27746373)
- methylmercuric chloride affects mitotic cell cycle process, in Brain, Cell Line, Transformed (PMID 27746373)
- methylmercuric chloride results in increased positive regulation of cell death, in Leukocytes, Cells, Cultured (PMID 27041665)
- methylmercuric chloride results in increased positive regulation of cell death, in Erythrocytes, Cells, Cultured (PMID 26976014)
- methylmercuric chloride results in increased reactive oxygen species biosynthetic process, in Brain, Cell Line, Transformed (PMID 27746373)
